Pathway figure: Epidermal growth factor receptor (EGFR) is restricted to the basal surface of the airway epithelial cells
Paper: Pulmonary epithelial barrier function: some new players and mechanisms. Kieran Brune, et al. Am J Physiol Lung Cell Mol Physiol. 2015 Apr 15;308(8):L731-L745. PMC4747906, Fig. 1
Candidate Homo sapiens genes, from OCR of the figure and alias matching: EGF, EGFR, ICAM1

Caption: The epidermal growth factor receptor (EGFR) is restricted to the basal surface of the airway epithelial cells. This figure serves to highlight how the integrity of the apicoadherens junction can regulate epithelial cell signaling. Under conditions of low paracellular permeability created by the cytoskeleton and cell-cell contacts, there is segregation of EGF ligand and receptor, thereby inhibiting constant cellular signaling. In conditions of increased paracellular permeability, EGF can bind its receptor and activate its pathway, where phosphorylated ERK serves as readout of EGFR activation. Thus the epithelial barrier can modulate epithelial signaling pathways.
